# receptor tyrosine phosphatase
Organism: Homo sapiens
Source: HGNC, functional category of intercellular communication
Parent category: receptor

Members (18):
- PTPRB, PTPRC, PTPRD, PTPRE, PTPRF, PTPRG, PTPRH, PTPRJ, PTPRK, PTPRM, PTPRN, PTPRO, PTPRQ, PTPRR, PTPRS, PTPRT, PTPRU, PTPRZ1